Reaction: 1-Cyclohexene-3-hydroxy-1-carboxylic acid (MNXM165479) + pyruvate (MNXM23) = 3-((1-Carboxyethenyl)oxy)-1-cyclohexene-1-carboxylic acid (MNXM166110) + H2O (WATER)
Not balanced or not checked.
Compounds:
- 1-Cyclohexene-3-hydroxy-1-carboxylic acid (MNXM165479; sabiorkM:22885)
- pyruvate (MNXM23; chebi:15361), C3H3O3, charge -1, SMILES CC(=O)C(=O)[O-]
- 3-((1-Carboxyethenyl)oxy)-1-cyclohexene-1-carboxylic acid (MNXM166110; sabiorkM:22882)
- H2O (WATER; mnx:WATER), H2O, charge 0, SMILES [H]O[H]

The same reaction in each source database:
- SABIO-RK: H2O + 3-((1-Carboxyethenyl)oxy)-1-cyclohexene-1-carboxylic acid = Pyruvate + 1-Cyclohexene-3-hydroxy-1-carboxylic acid

Names: isochorismatase
EC numbers: 3.3.2.1 (isochorismatase)
Source identifiers: SABIO-RK 7761
MetaNetX MNXR133452
